Regulation of polar auxin transport by protein and lipid kinases
Regulation of polar auxin transport by protein and lipid kinases. Laia Armengot, et al. J Exp Bot. ;67(14):4015-4037. PMC4968656, F7

A) Seedling grown in uniform light (left) or under unilateral light (right). B) Schematic representation of a longitudinal section of hypocotyl showing putative auxin maximum (in green) and PIN3 localization (in pink) when seedling are grown in uniform light conditions or in darkness (left) and when they encounter unidirectional light (right). Arrows in dark blue represent PIN1- and ABCB19-mediated rootward auxin flow and the arrow in pink show PIN3-mediated lateralization of auxin flow toward the shaded side of then hypocotyl. C) Schematic representation of PIN3 trafficking in endodermis (illuminated side of the hypocotyl). Phot1 inhibits PID activity by unknown mechanisms, which limits PIN3 phosphorylation by PID and favours its routing by the GNOM-dependent pathway to the inner lateral pole of the cells. Phot1 also directly phosphorylates ABCB19, which inhibits its efflux activity and limits the downward auxin flow. ABCB19 inhibition and PIN3 lateralization stimulates auxin trafficking toward the shaded side of the hypocotyl, which promotes cell elongation and hypocotyl bending toward the light source. Note that phot1 action on ABCB19 and PIN3 trafficking has been represented in the same cell for convenience, but it is not known whether these events happen in the same place of the hypocotyl. Dashed arrows represent direct phosphorylation events; arrows with chevron-shaped arrowhead represent trafficking pathways and blunt-ended line represents inhibition.

Possible Homo sapiens genes, matched automatically to the figure's text: PIN1
